Control of ATM function by Pdk1-Foxo1 pathway
Loss of Pdk1-Foxo1 Signaling in Myeloid Cells Predisposes to Adipose Tissue Inflammation and Insulin Resistance. Yoshinaga Kawano, et al. Diabetes. 2012 Aug;61(8):1935-1948. PMC3402298, FIG. 8

Control of ATM function by Pdk1-Foxo1 pathway. Pdk1 is regulated by not only insulin but also cytokines, including IL-4, which is secreted from CD4+ T cells or regulatory T cells. Furthermore, Foxo1 is regulated by not only Pdk1 but also oxidative stress through JNK and MST1. Phosphorylation of Pdk1 gradually declined during the HFD, but oxidative stress suddenly increased at the prolonged HFD, which is consistent with the time for the increased nuclear accumulation of Foxo1 in ATMs. Foxo1 directly regulates the expression of Ccr2, which upregulates the recruitment of macrophages in adipose tissue. PI3K, phosphatidylinositol 3-kinase.

Automatic matches of the figure's words to Homo sapiens gene names (unchecked): CCR2, IL18, PIK3CB, PIK3R3, PIK3CA, PIK3CG, AKT2, DAND5, PIK3R5, MAPK8, MST1, PIK3R4, PIK3CD, AKT3, MAPK10, IL6, MAPK9, AKT1, PIK3R6, INSR
